Cellular response to oxidative stress enabled by pip4p1a, pip4p1b, and pip4p2 Drer
GO-CAM causal activity model. Organism: Danio rerio.

Activities:
1. activity of pip4p2 [PMID 38168055]
   is causally upstream of or within cellular response to oxidative stress [PMID 38168055]
2. activity of pip4p1a [PMID 38168055]
   is causally upstream of or within cellular response to oxidative stress [PMID 38168055]
3. activity of pip4p1b [PMID 38168055]
   is causally upstream of or within cellular response to oxidative stress [PMID 38168055]

Gene products: pip4p1a, pip4p1b, pip4p2